# PA2299 regulon

Organism: Pseudomonas putida KT2440
Source: RegPrecise 3
Regulator type: Transcription factor
Size: 8 genes in 1 operons
Method: comparative genomics reconstruction; positions are relative to the first gene's start codon

Regulated operons:
- PA2299-PA2298-PA2297-PA2296-PA2295-PA2294-PA2293-PA2292. Site: ACTTGTTATAACGAGT at -38 (score 6). Genes: PA2299 (PP0204): Putative alkanesulfonate metabolism utilization regulator, GntR family; PA2298 (PP0205): Putative reductase (alkanesulfonate metabolism); PA2297 (PP0206): Probable ferredoxin; PA2296 (PP0207): Alkanesulfonates ABC transporter, substrate-binding protein; PA2295 (PP0208): Alkanesulfonates ABC transporter, permease protein; PA2294 (PP0209): Alkanesulfonates ABC transporter, ATPase component; PA2293 (PP0210): FOG: HEAT repeat protein; PA2292 (PP0211): hypothetical protein.

Biological process: Alkanesulfonates utilization
Regulator family: GntR/Others
Regulator locus tag: PP0204
Regulog: PA2299 - Pseudomonadaceae
